Candidate Homo sapiens genes, from OCR of the figure and alias matching: CDC20, APC, SOX2

Caption: The CDC20-APC/SOX2 pathway in human GSCs. (A) Cell division cycle 20–anaphase-promoting complex (CDC20-APC) regulates key functions of human glioblastoma stem-like cells (GSCs). (B) Depicted are mechanisms of CDC20-APC regulation of sex-determining region Y-box 2 (SOX2) that have been demonstrated to mediate GSC self-renewal and invasiveness.
Paper: The CDC20-APC/SOX2 signaling axis: An achilles' heel for glioblastoma. Amit D. Gujar, et al. Mol Cell Oncol. 2016 May;3(3):e1075644. PMC4909416, F1
Pathway figure: The CDC20-APC/SOX2 pathway in human GSCs
